SynGO synapse annotation of Fbxl20
Organism: Mus musculus
Type: Gene Ontology causal activity model
Rationale: Fbxl20 ubiquitinates and degrades the active zone protein Rim-1 (Fig.2-4). Fbxl20 null mutant hippocampal neurons show increased spontaneous (mEPSC) frequency but not amplitude. The increased mEPSC frequency can be rescued to wild type levels by shRNA-mediated depletion of RIM-1. In hippocampal slices from Fbxl20 null mutant mice increased mini frequency can be rescued by blocking proteasome activity. Hence Fbxl20 modulates synaptic transmission by ubiquitination and degradation of Rim-1. 23/5/20176 Pim - Experiments: Fig.2 Fbxl20 binds SCF complex proteins involved in ubiquitination (co-IP, mouse brain), binds ubiquitinated proteins (co-IP overexpressed Fbxl20, heterologous cells), binds RIM1 (co-IP, mouse brain), colocalizes with RIM1 in neurons (conf.IF, cultured neurons), directly interacts with RIM1 (co-IP, cell free system), and mediates ubiquitination of RIM1 protein (co-IP, western blot, cell free system). Fig.3 Levels of RIM1 protein are increased and levels of RIM1 ubiquitination are decreased in Fbxl20 KO mice (IP + western blot, genetic transformation). Fig.4-7 Fbxl20 KO changes synaptic ultrastructure and SV release (Ephys, genetic transformation). Experimental description: M&M: "Primary cultured neurons from SCR-KO **mice** were prepared with P1- P3 mice".
Gene products: Fbxl20

Annotated activities:
1. activity of Fbxl20 [cell fractionation, cell-based assay, cell-free assay, confocal microscopy, direct assay, immunodetection assay, knockout, over expression analysis, patch-clamp recording, qualitative western immunoblotting: PMID 17803915]
   part of: regulation of protein catabolic process at presynapse, modulating synaptic transmission (occurs in glutamatergic synapse (part of hippocampal formation)) [PMID 17803915]